# acyl-CoA:2-acylglycerol O-acyltransferase
KEGG reaction R03838

Equation
2,3-Dehydroacyl-CoA + 2-Acylglycerol <=> CoA + 1,2-Diacyl-sn-glycerol

Compounds
CoA (C00010, C21H36N7O16P3S)
2,3-Dehydroacyl-CoA (C00605, C24H37N7O17P3SR)
1,2-Diacyl-sn-glycerol (C00641, C5H6O5R2)
2-Acylglycerol (C02112, C4H7O4R)

Substrate-product pairs
CoA / 2,3-Dehydroacyl-CoA (RC00004)
1,2-Diacyl-sn-glycerol / 2-Acylglycerol (RC00041)

Enzymes
2-acylglycerol O-acyltransferase (EC 2.3.1.22)

Comment
see R03756 (1-acyl type reaction)
